Oxidative phosphorylation in Doryteuthis pealeii (Longfin inshore squid) (Loligo pealeii)

Class: Energy metabolism

Member: Cytochrome c oxidase subunit 1, gene COI, UniProt Q8WEW4, EC 7.1.1.9
  4 Fe(II)-[cytochrome c] + O2 + 8 H(+)(in) => 4 Fe(III)-[cytochrome c] + 2 H2O + 4 H(+)(out) [RHEA:11436]
  Cofactors: heme, Cu cation
  Location: Mitochondrion inner membrane; Multi-pass membrane protein
  Function: Component of the cytochrome c oxidase, the last enzyme in the mitochondrial electron transport chain which drives oxidative phosphorylation. The respiratory chain contains 3 multisubunit complexes succinate dehydrogenase (complex II, CII), ubiquinol-cytochrome c oxidoreductase (cytochrome b-c1 complex, complex III, CIII) and cytochrome c oxidase (complex IV, CIV), that cooperate to transfer electrons derived from NADH and succinate to molecular oxygen, creating an electrochemical gradient over the inner membrane that drives transmembrane transport and the ATP synthase. Cytochrome c oxidase is the component of the respiratory chain that catalyzes the reduction of oxygen to water. Electrons originating from reduced cytochrome c in the intermembrane space (IMS) are transferred via the dinuclear copper A center (CU(A)) of subunit 2 and heme A of subunit 1 to the active site in subunit 1, a binuclear center (BNC) formed by heme A3 and copper B (CU(B)). The BNC reduces molecular oxygen to 2 water molecules using 4 electrons from cytochrome c in the IMS and 4 protons from the mitochondrial matrix.
  Evidence for the pathway: by similarity
